Organism: Homo sapiens

Regulation collected from pathway and interaction resources:
1. ASTN2 (Astrotactin-2) inhibits [this gene product] [SIGNOR; PMID 20573900]
2. AR (Androgen receptor) regulates transcription of [this gene product] [HTRIdb; PMID 20610535]
3. FOXP3 (Forkhead box protein P3) regulates transcription of [this gene product] [HTRIdb; PMID 20554955]

Intercellular roles and location: adhesion, cell adhesion, cell surface, extracellular, intracellular, plasma membrane, transmembrane, transmembrane predicted

Target: ASTN1
Identifier: O14525
Protein name: Astrotactin-1